A biochemical reaction

## Equation
Geranylgeranyl diphosphate + H2O <=> (1S,4E,8E,12E)-2,2,5,9,13-Pentamethylcyclopentadeca-4,8,12-trien-1-ol + Diphosphate

## Compounds
- H2O (C00001, H2O)
- Diphosphate (C00013, H4P2O7)
- Geranylgeranyl diphosphate (C00353, C20H36O7P2)
- (1S,4E,8E,12E)-2,2,5,9,13-Pentamethylcyclopentadeca-4,8,12-trien-1-ol (C20924)

## Substrate-product pairs
- Geranylgeranyl diphosphate / (1S,4E,8E,12E)-2,2,5,9,13-Pentamethylcyclopentadeca-4,8,12-trien-1-ol (RC03301)

The reaction described above: geranylgeranyl-diphosphate diphosphate-lyase [(1S,4E,8E,12E)-2,2,5,9,13-pentamethylcyclopentadeca-4,8,12-trien-1-ol-forming]
KEGG reaction R10899

## Enzymes
- pentamethylcyclopentadecatrienol synthase (EC 4.2.3.151)

## Cross-references
- RHEA: 43003
